Relations of Homo sapiens P4HA2 in Recon X, through Pathway Commons
The pairs below are inferred automatically from reactions and complexes. Any citations are for those, not for the pair itself.

P4HA2 controls consumption of 2-oxoglutarate(2-) [PMID 214345, 1323838, 2537773, 2543975, 3034602, 3227018 and 17 more]; L-proline [PMID 2543975, 3034602, 12714038].
P4HA2 controls production of succinate(2-) [PMID 214345, 1323838, 2537773, 2543975, 3034602, 3227018 and 17 more]; trans-4-hydroxy-L-proline [PMID 2543975, 3034602, 12714038].
P4HA2 is in a complex with P4HB.